A compound

Properties:
  Formula: C10H12O2
  Exact mass: 164.0837
  Mol weight: 164.20

Reactions:
  all-trans-8'-Apo-beta-carotenal + Oxygen <=> Retinal + this compound (R09601, EC 1.13.11.75)

Name of this compound: (2E,4E,6E)-2,6-Dimethylocta-2,4,6-trienedial
KEGG compound C19729

Cross-references:
  PubChem: 135626196
